USB1 (SGD:S000004122)
Organism: Saccharomyces cerevisiae S288C
Type: Gene Ontology causal activity model

Annotated activities:
- USB1 acts in U6 snRNA 3'-end processing [PMID 22899009]
- USB1 has poly(U)-specific exoribonuclease activity, producing 3' uridine cyclic phosphate ends [PMID 23022480]
Other statements:
- USB1 (located in cytoplasm) [PMID 14562095]
- USB1 (located in mitochondrion) [PMID 14562095]
- USB1 (located in nucleus) [PMID 14690591]